iYL1228: Murein Recycling
Organism: Klebsiella pneumoniae subsp. pneumoniae MGH 78578
33 reactions and 27 genes.

1. Murein D,D-endopeptidase (murein3px4p) (periplasm)
   H2O + Two disacharide linked murein units, tripeptide crosslinked tetrapeptide (A2pm->D-ala) (middle of chain) → Two linked disacharide tetrapeptide and tripeptide murein units (uncrosslinked, middle of chain)  (periplasm)
   Genes: mepA [KPN_02718] or dacB [KPN_03592] or pbpG [KPN_02573]

2. Murein lytic transglycosylase (murein4p3p) (periplasm)
   Two linked disacharide tetrapeptide and tripeptide murein units (uncrosslinked, middle of chain) → N-Acetyl-D-glucosamine(anhydrous)N-Acetylmuramyl-tripeptide + N-Acetyl-D-glucosamine(anhydrous)N-Acetylmuramyl-tetrapeptide  (periplasm)
   Genes: slt [KPN_04847] or mltE [KPN_02305] or mltC [KPN_03395] or mltB [KPN_03036] or mltA [KPN_03164]

3. N-Acetyl-D-glucosamine(anhydrous)N-Acetylmuramyl-tripeptide amidase (periplasm)
   N-Acetyl-D-glucosamine(anhydrous)N-Acetylmuramyl-tripeptide + H2O → L-alanine-D-glutamate-meso-2,6-diaminoheptanedioate + N-Acetyl-D-glucosamine(anhydrous)N-Acetylmuramic acid  (periplasm)
   Genes: amiC [KPN_03225] or amiB [KPN_04567] or amiA [KPN_02778]

4. Tripeptide (LalaDgluMdap) transport via ABC system (periplasm)
   L-alanine-D-glutamate-meso-2,6-diaminoheptanedioate [periplasm] + ATP C10H12N5O13P3 [cytosol] + H2O [cytosol] → L-alanine-D-glutamate-meso-2,6-diaminoheptanedioate [cytosol] + ADP C10H12N5O10P2 [cytosol] + H+ [cytosol] + Phosphate [cytosol]
   Genes: oppD [KPN_02194] and oppF [KPN_02193] and mppA [KPN_01310] and oppC [KPN_02195] and oppB [KPN_02196]

5. L-alanyl-gamma-D-glutamyl-meso-diaminopimelate hydrolase
   L-alanine-D-glutamate-meso-2,6-diaminoheptanedioate + H2O → Meso-2,6-Diaminoheptanedioate + L-alanine-D-glutamate  (cytosol)
   Genes: ycjI [KPN_01309]

6. L-alanyl-gamma-glutamate epimerase, EC 5.1.1.20
   L-alanine-D-glutamate ⇌ L-alanine-L-glutamate  (cytosol)
   Genes: ycjG [KPN_01308]

7. L-alanyl-gamma-L-glutamate peptidase, EC 3.4.13.18
   L-alanine-L-glutamate + H2O → L-Alanine + L-Glutamate  (cytosol)
   Genes: pepD [KPN_00249]

8. UDP-N-acetylmuramate:L-alanyl-gamma-D-glutamyl-meso-diaminopimelate ligase
   L-alanine-D-glutamate-meso-2,6-diaminoheptanedioate + ATP C10H12N5O13P3 + UDP-N-acetylmuramate → ADP C10H12N5O10P2 + H+ + Phosphate + UDP-N-acetylmuramoyl-L-alanyl-D-gamma-glutamyl-meso-2,6-diaminopimelate  (cytosol)
   Genes: mpl [KPN_04627]

9. GlcNAc-anhMurNAc transport in via proton symport (periplasm)
   N-Acetyl-D-glucosamine(anhydrous)N-Acetylmuramic acid [periplasm] + H+ [periplasm] → N-Acetyl-D-glucosamine(anhydrous)N-Acetylmuramic acid [cytosol] + H+ [cytosol]
   Genes: ampG [KPN_00395]

10. N-Acetyl-D-glucosamine(anhydrous)N-Acetylmuramyl beta -1,4-N-acetylglucosaminidase
   N-Acetyl-D-glucosamine(anhydrous)N-Acetylmuramic acid + H2O → N-Acetyl-D-glucosamine + 1,6-anhydrous-N-Acetylmuramate  (cytosol)
   Genes: nagZ [KPN_01104]

11. N-acetylglucosamine kinase, EC 2.7.1.59
   N-Acetyl-D-glucosamine + ATP C10H12N5O13P3 → N-Acetyl-D-glucosamine 6-phosphate + ADP C10H12N5O10P2 + H+  (cytosol)
   Genes: ycfX [KPN_01116]

12. 1,6-anhydrous-N-Acetylmuramate kinase
   1,6-anhydrous-N-Acetylmuramate + ATP C10H12N5O13P3 + H2O → N-acetylmuramate 6-phosphate + ADP C10H12N5O10P2 + H+  (cytosol)
   Genes: ydhH [KPN_01978]

13. GlcNAc-anhMurNAc tripeptide transport in via proton symport (periplasm)
   N-Acetyl-D-glucosamine(anhydrous)N-Acetylmuramyl-tripeptide [periplasm] + H+ [periplasm] → N-Acetyl-D-glucosamine(anhydrous)N-Acetylmuramyl-tripeptide [cytosol] + H+ [cytosol]
   Genes: ampG [KPN_00395]

14. N-Acetyl-D-glucosamine(anhydrous)N-Acetylmuramyl-tripeptide amidase
   N-Acetyl-D-glucosamine(anhydrous)N-Acetylmuramyl-tripeptide + H2O → L-alanine-D-glutamate-meso-2,6-diaminoheptanedioate + N-Acetyl-D-glucosamine(anhydrous)N-Acetylmuramic acid  (cytosol)
   Genes: ampD [KPN_00112]

15. N-Acetyl-D-glucosamine(anhydrous)N-Acetylmuramyl-tripeptide beta -1,4-N-acetylglucosaminidase
   N-Acetyl-D-glucosamine(anhydrous)N-Acetylmuramyl-tripeptide + H2O → N-Acetyl-D-glucosamine + 1,6-anhydrous-N-Acetylmuramyl-tripeptide  (cytosol)
   Genes: nagZ [KPN_01104]

16. Anhydrous-N-Acetylmuramyl-tripeptide amidase
   1,6-anhydrous-N-Acetylmuramyl-tripeptide + H2O → L-alanine-D-glutamate-meso-2,6-diaminoheptanedioate + 1,6-anhydrous-N-Acetylmuramate  (cytosol)
   Genes: ampD [KPN_00112]

17. N-Acetyl-D-glucosamine(anhydrous)N-Acetylmuramyl-tetrapeptide amidase (periplasm)
   N-Acetyl-D-glucosamine(anhydrous)N-Acetylmuramyl-tetrapeptide + H2O → L-alanine-D-glutamate-meso-2,6-diaminoheptanedioate-D-alanine + N-Acetyl-D-glucosamine(anhydrous)N-Acetylmuramic acid  (periplasm)
   Genes: amiA [KPN_02778] or amiC [KPN_03225] or amiB [KPN_04567]

18. Tetrapeptide (LalaDgluMdapDala) transport via ABC system (periplasm)
   L-alanine-D-glutamate-meso-2,6-diaminoheptanedioate-D-alanine [periplasm] + ATP C10H12N5O13P3 [cytosol] + H2O [cytosol] → L-alanine-D-glutamate-meso-2,6-diaminoheptanedioate-D-alanine [cytosol] + ADP C10H12N5O10P2 [cytosol] + H+ [cytosol] + Phosphate [cytosol]
   Genes: oppD [KPN_02194] and oppA [KPN_02197] and oppF [KPN_02193] and oppC [KPN_02195] and oppB [KPN_02196]

19. Tetrapeptide L,D-carboxypeptidase
   L-alanine-D-glutamate-meso-2,6-diaminoheptanedioate-D-alanine + H2O → L-alanine-D-glutamate-meso-2,6-diaminoheptanedioate + D-Alanine  (cytosol)
   Genes: ldcA [KPN_02306]

20. UDP-N-acetylmuramate:L-alanyl-gamma-D-glutamyl-meso-diaminopimelate-D-alanine ligase
   L-alanine-D-glutamate-meso-2,6-diaminoheptanedioate-D-alanine + ATP C10H12N5O13P3 + UDP-N-acetylmuramate → ADP C10H12N5O10P2 + H+ + Phosphate + UDP-N-acetylmuramoyl-L-alanyl-D-gamma-glutamyl-meso-2,6-diaminopimelate-D-alanine  (cytosol)
   Genes: mpl [KPN_04627]

21. UDP-N-acetylmuramoyl-L-alanyl-D-gamma-glutamyl-meso-2,6-diaminopimelate-D-alanine L,D-carboxypeptidase
   H2O + UDP-N-acetylmuramoyl-L-alanyl-D-gamma-glutamyl-meso-2,6-diaminopimelate-D-alanine → D-Alanine + UDP-N-acetylmuramoyl-L-alanyl-D-gamma-glutamyl-meso-2,6-diaminopimelate  (cytosol)
   Genes: ldcA [KPN_02306]

22. GlcNAc-anhMurNAc tetrapeptide transport in via proton symport (periplasm)
   N-Acetyl-D-glucosamine(anhydrous)N-Acetylmuramyl-tetrapeptide [periplasm] + H+ [periplasm] → N-Acetyl-D-glucosamine(anhydrous)N-Acetylmuramyl-tetrapeptide [cytosol] + H+ [cytosol]
   Genes: ampG [KPN_00395]

23. N-Acetyl-D-glucosamine(anhydrous)N-Acetylmuramyl-tetrapeptide amidase
   N-Acetyl-D-glucosamine(anhydrous)N-Acetylmuramyl-tetrapeptide + H2O → L-alanine-D-glutamate-meso-2,6-diaminoheptanedioate-D-alanine + N-Acetyl-D-glucosamine(anhydrous)N-Acetylmuramic acid  (cytosol)
   Genes: ampD [KPN_00112]

24. N-Acetyl-D-glucosamine(anhydrous)N-Acetylmuramyl-tetrapeptide L,D-carboxypeptidase
   N-Acetyl-D-glucosamine(anhydrous)N-Acetylmuramyl-tetrapeptide + H2O → D-Alanine + N-Acetyl-D-glucosamine(anhydrous)N-Acetylmuramyl-tripeptide  (cytosol)
   Genes: ldcA [KPN_02306]

25. N-Acetyl-D-glucosamine(anhydrous)N-Acetylmuramyl-tetrapeptide beta -1,4-N-acetylglucosaminidase
   N-Acetyl-D-glucosamine(anhydrous)N-Acetylmuramyl-tetrapeptide + H2O → N-Acetyl-D-glucosamine + 1,6-anhydrous-N-Acetylmuramyl-tetrapeptide  (cytosol)
   Genes: nagZ [KPN_01104]

26. Anhydrous-N-Acetylmuramyl-tetrapeptide amidase
   1,6-anhydrous-N-Acetylmuramyl-tetrapeptide + H2O → L-alanine-D-glutamate-meso-2,6-diaminoheptanedioate-D-alanine + 1,6-anhydrous-N-Acetylmuramate  (cytosol)
   Genes: ampD [KPN_00112]

27. Anhydrous-N-Acetylmuramyl-tetrapeptide L,D-carboxypeptidase
   1,6-anhydrous-N-Acetylmuramyl-tetrapeptide + H2O → D-Alanine + 1,6-anhydrous-N-Acetylmuramyl-tripeptide  (cytosol)
   Genes: ldcA [KPN_02306]

28. Murein D,D-endopeptidase (murein5px4p) (periplasm)
   H2O + Two disacharide linked murein units, pentapeptide crosslinked tetrapeptide (A2pm->D-ala) (middle of chain) → Two linked disacharide pentapeptide and tetrapeptide murein units (uncrosslinked, middle of chain)  (periplasm)
   Genes: pbpG [KPN_02573] or mepA [KPN_02718] or dacB [KPN_03592]

29. Murein D,D-endopeptidase (murein4px4px4p) (periplasm)
   H2O + Three disacharide linked murein units (tetrapeptide crosslinked tetrapeptide (A2pm->D-ala) & tetrapeptide corsslinked tetrapeptide (A2pm->D-ala)) (middle of chain) → Three disacharide linked murein units (tetrapeptide crosslinked tetrapeptide (A2pm->D-ala), one uncrosslinked tetrapaptide) (middle of chain)  (periplasm)
   Genes: pbpG [KPN_02573] or dacB [KPN_03592] or mepA [KPN_02718]

30. Murein lytic transglycosylase (murein4px4p4p) (periplasm)
   Three disacharide linked murein units (tetrapeptide crosslinked tetrapeptide (A2pm->D-ala), one uncrosslinked tetrapaptide) (middle of chain) → N-Acetyl-D-glucosamine(anhydrous)N-Acetylmuramyl-tetrapeptide + Two disacharide linked murein units, tetrapeptide corsslinked tetrapeptide (A2pm->D-ala) (middle of chain)  (periplasm)
   Genes: mltB [KPN_03036] or mltC [KPN_03395] or mltE [KPN_02305] or slt [KPN_04847] or mltA [KPN_03164]

31. Murein D,D-endopeptidase (murein4px4p) (periplasm)
   H2O + Two disacharide linked murein units, tetrapeptide corsslinked tetrapeptide (A2pm->D-ala) (middle of chain) → Two linked disacharide tetrapeptide murein units (uncrosslinked, middle of chain)  (periplasm)
   Genes: dacB [KPN_03592] or mepA [KPN_02718] or pbpG [KPN_02573]

32. Murein lytic transglycosylase (murein4p4p) (periplasm)
   Two linked disacharide tetrapeptide murein units (uncrosslinked, middle of chain) → 2 N-Acetyl-D-glucosamine(anhydrous)N-Acetylmuramyl-tetrapeptide  (periplasm)
   Genes: slt [KPN_04847] or mltE [KPN_02305] or mltC [KPN_03395] or mltA [KPN_03164] or mltB [KPN_03036]

33. Murein lytic transglycosylase (murein3p3p) (periplasm)
   Two linked disacharide tripeptide murein units (uncrosslinked, middle of chain) → 2 N-Acetyl-D-glucosamine(anhydrous)N-Acetylmuramyl-tripeptide  (periplasm)
   Genes: mltE [KPN_02305] or mltA [KPN_03164] or mltC [KPN_03395] or mltB [KPN_03036] or slt [KPN_04847]

Genes: oppD, oppF, mppA, oppC, oppB, ldcA, oppA, ycfX, ampD, amiC, amiB, amiA, nagZ, ampG, ycjG, ydhH, dacB, mepA, pbpG, ycjI, pepD, slt, mltE, mltC, mltA, mltB, mpl